Organism: Nocardia farcinica IFM 10152
Source: RegPrecise 3
Regulator type: Transcription factor
Size: 1 genes in 1 operons
Method: comparative genomics reconstruction; positions are relative to the first gene's start codon

Regulated operons:
- pdxO. Site: ATTGGCCTGT-(14)-ATTGGCCCTT-(3)-TCATGCCACT at -67 (score 13.3). Genes: pdxO (nfa50150): Pyridoxamine 5'-phosphate oxidase-related, FMN-binding.

Regulon: PdxR2 regulon
Biological process: Pyridoxine/pyridoxal homeostasis
Effector: Pyridoxal-5-phosphate
Regulator family: GntR/MocR
Regulator locus tag: nfa50160
Regulog: PdxR2 - Nocardiaceae
